Candidate Homo sapiens genes, from OCR of the figure and alias matching: CDH1, CTNND1, IGSF1, NOP2, RASA1, TRPA1, BRD8, NSUN5, ACAT1, CES1, SOAT1

Caption: Model for p120 function in regulating cadherin turnover. The low affinity of p120 for cadherins, as judged by coimmunoprecipitation experiments, probably reflects the ability of p120 to rapidly alternate between cadherin-bound and -unbound states. (1) Our data suggest that the rate of cadherin turnover is controlled by cell surface events that transiently increase or decrease p120 affinity for cadherins. Thus, cadherin complexes exist in a dynamic equilibrium between p120-bound and -unbound states, which in turn may be regulated by p120 phosphorylation (not depicted). (2) Unbound cadherin is targeted for internalization, possibly via a Hakai-like ubiquitination mechanism (see Discussion). (3) We cannot yet rule out an alternative pathway where p120 binding is irrelevant for internalization, but mediates a sorting decision that recycles internalized cadherin back to the membrane. (4) Regardless of the exact decision point, unbound cadherin is targeted for degradation by the proteosome and/or lysosome. Considerable evidence indicates that signaling events at the cell surface modulate phosphorylation of the cadherin-bound pool of p120. The simplest interpretation of these observations is that p120 phosphorylation regulates its steady-state affinity for cadherins, which in turn regulates adhesion by controlling the rate of cadherin turnover. Note that α- and β-catenin are passive players in this model. They likely participate in clustering and certainly mediate the cytoskeletal interaction (not depicted), but their role may be secondary to regulating surface cadherin levels, which is almost completely determined by p120.
Paper: A core function for p120-catenin in cadherin turnover. Michael A. Davis, et al. J Cell Biol. 2003 Nov 10;163(3):525-534. PMC2173649, F7
Pathway figure: Model for p120 function in regulating cadherin turnover
